Candidate Homo sapiens genes, from OCR of the figure and alias matching: IRF1, JAK2, STAT1, BAX
Candidate Mus musculus genes, from OCR of the figure and alias matching: Irf1, Jak2, Stat1, Bax

Caption: Ischemia/ reperfusion-induced and sepsis-induced endothelial dysfunction is initiated by increased amounts of reactive oxygen species. 1. Ascorbate reduces the production of superoxide (O2–), hydrogen peroxide and peroxynitrite (OONO–) by inhibiting the Jak2/Stat1/IRF1 signaling pathway, which leads to subunit p47phox expression of nicotinamide adenine dinucleotide phosphate oxidase (NADPH-ox) and thus to O2– formation. 2. Ascorbate protects against oxidative stress induced pathological vasoconstriction and loss of endothelial barrier by inhibiting tetrahydrobiopterin (BH4) oxidation, the cofactor of endothelial nitric oxide synthase (eNOS), thereby preventing endothelial nitric oxide (eNO) depletion and eNOS uncoupling. 3. Ascorbate inhibits inducible nitric oxide synthase (iNOS) mRNA and iNOS expression, preventing abundant production of nitric oxide (NO) that generates OONO– in the presence of O2–. 4. Ascorbate protects against vascular leakage by inhibiting protein phosphatase 2A (PP2A) activation, which dephosphorylates occludin. Phosphorylated occludin is crucial for maintenance of tight junctions. 5. Ascorbate inhibits myocardial apoptosis by preventing Bax activation, which decreases the ability of BCl-2 to inhibit cytochrome-C release from the mitochondria into the cytoplasm and subsequent caspase-3 activation, which initiates apoptosis. The combination with vitamin E is synergistic. 6. Ascorbate inhibits microcirculatory flow impairment by inhibiting tumor necrosis factor-induced intracellular adhesion molecule (ICAM) expression, which triggers leukocyte stickiness and sludging. cAMP, cyclic adenosine monophosphate; cGMP, cyclic guanosine monophosphate; GTP, guanosine triphosphate; I/R, ischemia/reperfusion; sGC, soluble guanylate cyclase.
Paper: Vitamin C revisited. Heleen M Oudemans-van Straaten, et al. Crit Care. 2014;18:460. PMC4423646, F1
Pathway figure: Ischemia/ reperfusion-induced and sepsis-induced endothelial dysfunction is initiated by increased amounts of reactive oxygen species
